# KCNA3-KCNA4-KCNA1-KCNA2 complex

Organism: Homo sapiens
Source: CORUM
Cell line: brain grey matter
Purification: coimmunoprecipitation
Reference: PMID 10428084

Subunits (4):
- KCNA4 (potassium voltage-gated channel subfamily A member 4): Potassium voltage-gated channel subfamily A member 4
- KCNA3 (potassium voltage-gated channel subfamily A member 3): Potassium voltage-gated channel subfamily A member 3
- KCNA1 (potassium voltage-gated channel subfamily A member 1): Potassium voltage-gated channel subfamily A member 1
- KCNA2 (potassium voltage-gated channel subfamily A member 2): Potassium voltage-gated channel subfamily A member 2

Synonyms: Kv1.3-Kv1.4-Kv1.1-Kv1.4 complex
Functions: voltage-gated potassium channel activity; potassium ion transport; voltage-gated potassium channel complex; potassium ion transmembrane transport
